A biosynthetic gene cluster
Organism: Streptomyces chrestomyceticus (NCBI taxon 68185)
Biosynthetic class: NRPS, Type I
Locus: MW051641.1, positions 1-7207. Evidence linking the locus to the compound: Heterologous expression; Enzymatic assays
Annotation: completeness unknown, quality questionable.

Genes, in cluster order
- QUF98524.1: F420H2-dependent reductase
- QUF98525.1: non-ribosomal peptide synthetase. predicted role: biosynthetic; domain order AMP-binding - PCP - TD
- QUF98526.1: cytochrome P450. predicted role: biosynthetic, additional; domains p450
- QUF98527.1: cytochrome P450. predicted role: biosynthetic, additional; domains p450
- QUF98528.1: cytochrome P450. predicted role: biosynthetic, additional; domains Abhydrolase_6

References: PMID 34164059

This cluster makes guanipiperazine A, guanipiperazine B (MIBiG BGC0002582).

Compounds
- guanipiperazine A: SMILES NC1=NC2=C([NH]C(C3=CC4=CC(=C3O)OC3=CC=C(C=C3)C[C@H]3CN[C@H](CN3)C4)=N2)C(=O)[NH]1; database ids npatlas:NPA033117
- guanipiperazine B: SMILES NC1=NC2=C([NH]C(OC3=CC=C4C=C3OC3=CC=C(C=C3)C[C@H]3CN[C@H](CN3)C4)=N2)C(=O)[NH]1; database ids npatlas:NPA033118